Organism: Ralstonia solanacearum GMI1000
Source: RegPrecise 3
Regulator type: Transcription factor
Regulation mode: activator
Size: 7 genes in 2 operons
Method: comparative genomics reconstruction; positions are relative to the first gene's start codon

Regulated operons:
- RSp1503. Site: GTTTGCGCTGTGTCAAAG at -42 (score 4.4). Genes: RSp1503 (RS03038): Copper-containing nitrite reductase (NirK).
- nosZ-nosR-nosD-nosF-nosY-nosL. Site: GTGTGACGAAAGTCAATT at -126 (score 4.7). Genes: nosZ (RSp1368): nitrous oxide reductase; nosR (RSp1369): putative transmembrane regulatory protein nosR; nosD (RSp1370): putative copper binding periplasmic protein; nosF (RSp1371): putative copper ATP-binding ABC transporter; nosY (RSp1372): putative NosY transmembrane protein; nosL (RSp1373): NosL family protein.

Regulon: Dnr regulon
Biological process: Denitrification
Effector: Nitric oxide
Regulator family: CRP
Regulator locus tag: RS02297
Regulog: Dnr - Ralstonia
